MCPH1
Type: protein
Organism: Homo sapiens
Identifier: Q8NEM0
Protein name: Microcephalin

Curated causal relations that act on it:
1. E2F1 (Transcription factor E2F1) increases the expression of MCPH1 by transcriptional regulation (indirect).
  Evidence (PMID 22136275; Homo sapiens): Overexpression of E2F1 led to the upregulation of MCPH1 transcription, and knocking down the endogenous E2F1 resulted in the inhibition of the MCPH1 promoter activity.